# 2-Hydroxy-4-isopropenylcyclohexane-1-carboxyl-CoA + Acceptor <=> 4-Isopropenyl-2-oxy-cyclohexanecarboxyl-CoA + Reduced acceptor
KEGG reaction R06370

Equation:
2-Hydroxy-4-isopropenylcyclohexane-1-carboxyl-CoA + Acceptor <=> 4-Isopropenyl-2-oxy-cyclohexanecarboxyl-CoA + Reduced acceptor

Compounds:
  Acceptor (C00028)
  Reduced acceptor (C00030)
  2-Hydroxy-4-isopropenylcyclohexane-1-carboxyl-CoA (C11934, C31H50N7O18P3S)
  4-Isopropenyl-2-oxy-cyclohexanecarboxyl-CoA (C11935, C31H48N7O18P3S)

Substrate-product pairs:
  2-Hydroxy-4-isopropenylcyclohexane-1-carboxyl-CoA / 4-Isopropenyl-2-oxy-cyclohexanecarboxyl-CoA (RC00154)

Pathways:
  Limonene degradation (map00903)
  Degradation of aromatic compounds (map01220)

Enzymes:
  (EC 1.1.-.-)

Comment:
  2-hydroxy-4-isopropenylcyclohexane-1-carboxyl-CoA dehydrogenase
